Aflatoxin M1
Homo sapiens, Comparative Toxicogenomics Database, MeSH D016607

Aflatoxin M1 results in decreased expression of mRNA:
- AASDHPPT, ABCC4, ABCC9, ABCD3, ABHD13, ACADM, ACTR10, ACTR6, ADAM23, ADSS2, AGL, AGR3, AGTPBP1, AIMP1, AK6, AK9, AKAP5, ALG6, ALMS1, AMER3, AMMECR1, ANAPC13, ANAPC4, ANP32E, APELA, ARB2A, ARHGAP11A, ARHGAP28, ARHGAP5, ARL14EP, ARL5B, ASB9, ATM, ATP6V1C1, B3GALNT1, B4GALT6, BBOF1, BBS10, BBS9, BCAS2, BCAT1, BDP1, BICC1, BIVM-ERCC5, BMAL2, BMP7, BRMS1L, BUB1, BUB1B, C1GALT1C1, C1orf21, C21orf91, C2orf15, C4orf46, C9orf72, CALD1, CALM2, CAPZA2, CASP8AP2, CCDC141, CCDC186, CCDC82, CCN2, CCNA2, CDCA7, CDK1, CEBPZ, CENPF, CENPI, CENPK, CENPQ, CEP162, CEP295, CEP55, CEP70, CEP83, CETN3, CFAP418, CFAP44, CFL2, CHST9, CLDN2, CLHC1, CMPK1, CNPY2, CNTLN, CNTNAP2, COMMD10, COPS2, CXCL3, DCBLD2, DCK, DDIAS, DENND6A, DEPDC1, DHFR, DHRS9, DIAPH2, DIPK1A, DKK1, DLGAP5, DNA2, DNAJC10, DNTTIP2, DOCK7, DPY19L1, DPYSL3, DRC8, DTWD1, EDIL3, EFCAB7, EIF3J, ELMOD2, ENPP4, ENPP5, EOGT, EPDR1, EPHB2, ERGIC2, ESF1, ETAA1, ETS1, EXOC5, FABP2, FAM111B, ZBED8, FAM241A, FAM86B1, FAM8A1, TSLIG3B, FANCM, FBXO11, FERRY3, FGG, FKTN, FLVCR1, FOXQ1, FSIP2, FZD3, G2E3, GASK1B, GBE1, GEN1, GIN1, GLMN, GMFB, GOLGA4, GPBP1, GPR180, GREM1 (PMID 30928695)
- GRIK4, GTPBP10, GULP1, GXYLT1, H2AC6, H4C8, HAT1, HAUS6, HELLS, HEPACAM2, HMGA2, HMGN3, HMMR, HOOK3, HSPA4L, HSPE1-MOB4, IFT56, IFT70A, IFT70B, IFT80, IFT81, IL6ST, INTU, IPMK, IPO4, IPO7, ITGB3BP, ITIH2, ITPR2, JRKL, KAT2B, KIAA1586, KIF11, KIF15, KIF3A, KITLG, KLRG2, KNL1, KPNA5, KTN1, KYAT3, LAMA1, LIG4, LIN28B, LIN7C, LINC00504, LMX1B, LRIF1, LRRC19, LRRC40, LSM5, LYRM2, MAD2L1, MANEA, MCMDC2, MDM2, METTL25, MGST1, MIER1, MIPOL1, MIS18BP1, MIX23, MMADHC, MMP1, MMS22L, MND1, MOB4, MPHOSPH9, MRPL1, MSANTD3-TMEFF1, MTBP, MTERF1, MTRES1, MYCBP, N4BP2, N4BP2L2, NAA15, NAALAD2, NAP1L1, NAP1L2, NBEA, NBN, NCAPG, NDC80, NEDD1, NEMP2, NFE2L3, NFYB, NOC3L, NT5C3A, NUCB2, NUF2, NUP54, OBI1, OLFML3, OPHN1, PARD3B, PARP15, PARPBP, PBK, PBX3, PCDH7, PDE3B, PFDN4, PGBD3, PHEX, PHIP, PI4K2B, PIBF1, PIGK, PIK3C2A, PIMREG, PJA2, PLA2G2A, PLCB4, PLOD2, PLXNC1, POLE2, POLI, POLR1F, PPIP5K2, PPM1L, PPP2R2B, PPP3R1, PRKAA2, PSIP1, PSMD12, PUS7L, QTMAN, RAB11FIP2, RAB23, RAD51AP1, RASAL2, RB1, RBAK, RBBP8, RBIS, RBM27, RC3H1, RGPD3, RGPD6, RICTOR, RIF1, RMDN2, RMI1, RNF139, ROCK1, ROR1, RPAP2, RPAP3 (PMID 30928695)
- RTKN2, SAMD5, SAMTOR, SCGN, SCOC, SEC63, SELENOF, SENP7, SEPTIN7, SHISA9, SHLD2, SIRT1, SKA1, SKA2, SLAIN1, SLC26A2, SLC35A3, SLC35B3, SLC38A6, SLC41A2, SLC44A5, SLC4A4, SLC5A3, SMARCAD1, SMC2, SMC5, SMCHD1, SNAPC1, SNX14, SNX16, SORBS2, SOS1, SOX2, SPAG16, SPC25, SPTSSB, SRFBP1, SSX2IP, ST6GALNAC3, STK17B, STS, SUB1, SUMO1, SUPT3H, SUSD4, SUZ12, SYCP2, SYNCRIP, TAF13, TAF1D, TAF9B, TASOR, TATDN1, TBC1D15, TC2N, TERC, TERF1, TEX30, TFEC, TGDS, THAP5, THOC7, THSD7B, TIPIN, TLCD4, TM4SF4, TM9SF3, TMED7, TMEM106B, TMEM167A, TMEM170B, CDC50A, TMEM67, TMTC3, TNFRSF19, TOP2B, TRAPPC13, TRPM7, TTK, TXK, TXNDC16, TXNL1, UBLCP1, UCHL1, UFM1, UGT2B15, UHMK1, USP1, USP12, USP33, UST, VBP1, VCAN, VPS26A, VPS54, WDHD1, WDR72, XKR9, XPO1, XRCC4, YIPF4, YOD1, ZBTB41, ZBTB6, ZC3H12B, ZDHHC14, ZFYVE16, ZGRF1, ZMYM2, ZMYM4, ZMYM5, ZNF136, ZNF138, ZNF14, ZNF184, ZNF189, ZNF222, ZNF267, ZNF273, ZNF302, ZNF320, ZNF326, ZNF354A, ZNF367, ZNF404, ZNF449, ZNF518A, ZNF559, ZNF571, ZNF586, ZNF595, ZNF614, ZNF639, ZNF654, ZNF670, ZNF680, ZNF681, ZNF708, ZNF711, ZNF761, ZNF770, ZNF791, ZNF816, ZNF844, ZNF879, ZNF92 (PMID 30928695)

Aflatoxin M1 results in increased expression of mRNA:
- ANGPTL4, ASPHD2, BUB1B-PAK6, CAPN10-DT, CEMP1, CYP1A1, EIF3CL, NDUFC2-KCTD14, NPIPA8, NUCKS1, PCP4L1, PROCA1, RAPGEF6, SMARCA5-AS1 (PMID 30928695)
- CYP3A4 (PMID 21641981)

Aflatoxin M1 results in decreased expression of protein:
- CDK1, SOS1 (PMID 30928695)

Aflatoxin M1 results in decreased phosphorylation of protein:
- AKT1 (PMID 30928695)

Aflatoxin M1 results in increased expression of protein:
- CASP3 (PMID 34126166)

Aflatoxin M1 results in increased activity of protein:
- NR1I2 (PMID 21641981)

Interactions in context:
- [Aflatoxin M1 co-treated with ochratoxin A] results in increased expression of BAX protein (PMID 34126166)
- [Aflatoxin M1 co-treated with ochratoxin A] results in decreased expression of BCL2 protein (PMID 34126166)
- [Aflatoxin M1 co-treated with ochratoxin A] results in increased expression of CASP3 protein (PMID 34126166)
- [CYP1A1 protein results in increased metabolism of Aflatoxin B1] which results in increased abundance of Aflatoxin M1 (PMID 38382706)
- [CYP1A2 protein results in increased metabolism of Aflatoxin B1] which results in increased abundance of Aflatoxin M1 (PMID 36442682)
- [CYP1A2 protein results in increased metabolism of Aflatoxin B1] which results in increased chemical synthesis of Aflatoxin M1 (PMID 20707407)
- [CYP1B1 protein results in increased metabolism of Aflatoxin B1] which results in increased abundance of Aflatoxin M1 (PMID 36442682)
- Aflatoxin M1 promotes the reaction [NR1I2 protein binds to CYP3A4 promoter] (PMID 21641981)
- GNMT results in increased secretion of Aflatoxin M1 (PMID 19146867)
- [Aflatoxin M1 co-treated with ochratoxin A] results in decreased secretion of MUC2 protein (PMID 30904571)
- [Aflatoxin M1 co-treated with ochratoxin A] results in increased expression of MUC2 mRNA (PMID 30904571)
- [Aflatoxin M1 co-treated with Zearalenone co-treated with ochratoxin A] results in decreased expression of MUC2 mRNA (PMID 30904571)
- [Aflatoxin M1 co-treated with Zearalenone co-treated with ochratoxin A] results in decreased secretion of MUC2 protein (PMID 30904571)
- [Aflatoxin M1 co-treated with Zearalenone] results in decreased expression of MUC2 mRNA (PMID 30904571)
- [Aflatoxin M1 co-treated with Zearalenone] results in decreased secretion of MUC2 protein (PMID 30904571)
- [Aflatoxin M1 co-treated with Zearalenone co-treated with ochratoxin A] results in decreased expression of MUC5AC mRNA (PMID 30904571)
- [Aflatoxin M1 co-treated with Zearalenone co-treated with ochratoxin A] results in increased secretion of MUC5AC protein (PMID 30904571)
- [Aflatoxin M1 co-treated with Zearalenone] results in decreased expression of MUC5AC mRNA (PMID 30904571)
- [Aflatoxin M1 co-treated with ochratoxin A] results in decreased expression of MUC5B mRNA (PMID 30904571)
- [Aflatoxin M1 co-treated with ochratoxin A] results in decreased secretion of MUC5B protein (PMID 30904571)
- [Aflatoxin M1 co-treated with Zearalenone co-treated with ochratoxin A] results in decreased expression of MUC5B mRNA (PMID 30904571)
- [Aflatoxin M1 co-treated with Zearalenone co-treated with ochratoxin A] results in decreased secretion of MUC5B protein (PMID 30904571)
- [Aflatoxin M1 co-treated with Zearalenone] results in decreased expression of MUC5B mRNA (PMID 30904571)
- [Aflatoxin M1 co-treated with Zearalenone] results in decreased secretion of MUC5B protein (PMID 30904571)
- [Aflatoxin M1 co-treated with ochratoxin A] results in increased expression of PARP1 protein (PMID 34126166)

Effects on cell and tissue processes:
- Aflatoxin M1 results in decreased cellular metabolic process, in Kidney Tubules, Proximal, Cell Line, Transformed (PMID 34126166)
- [Aflatoxin M1 results in increased negative regulation of mitotic cell cycle] which results in decreased G0 to G1 transition, in Caco-2 Cells (PMID 30928695)
- [Aflatoxin M1 results in increased negative regulation of mitotic cell cycle] which results in decreased mitotic G2 phase, in Caco-2 Cells (PMID 30928695)
- [Aflatoxin M1 results in increased negative regulation of mitotic cell cycle] which results in increased mitotic S phase, in Caco-2 Cells (PMID 30928695)
- Aflatoxin M1 results in increased negative regulation of mitotic cell cycle, in Caco-2 Cells (PMID 30928695)
